MNXR160413: Formation of 1-Docosapentenoylglycerophosphocholine (Delta 4, 7, 10, 13, 16), Sn1-Lpc (22:5)-W6 by Phospholipase A2

Reaction: phosphatidylcholine(1+) + H2O = R total 2 position + 1-Docosapentenoylglycerophosphocholine (Delta 4, 7, 10, 13, 16), Sn1-Lpc (22:5)-W6
Not balanced or not checked.
Compounds:
- phosphatidylcholine(1+) (MNXM726687; chebi:49183), C10H19NO8P*2, charge 1, SMILES [*]C(=O)OCC(COP(=O)(O)OCC[N+](C)(C)C)OC([*])=O
- H2O (WATER; mnx:WATER), H2O, charge 0, SMILES [H]O[H]
- R total 2 position (MNXM739609; biggM:Rtotal2), CO2*, charge -1, SMILES [*]C(=O)[O-]
- 1-Docosapentenoylglycerophosphocholine (Delta 4, 7, 10, 13, 16), Sn1-Lpc (22:5)-W6 (MNXM744816; biggM:pcholn2254_hs), C30H53NO7P, charge 1, SMILES CCCCC/C=C/C/C=C/C/C=C/C/C=C/C/C=C/CCC(=O)OC[C@@H](O)COP(=O)(O)OCC[N+](C)(C)C

The same reaction in each source database:
- BiGG PCHOLN2254_HSPLA2 (Formation of 1-Docosapentenoylglycerophosphocholine (Delta 4, 7, 10, 13, 16), Sn1-Lpc (22:5)-W6 by Phospholipase A2): H+ + R total 2 position + 1-Docosapentenoylglycerophosphocholine (Delta 4, 7, 10, 13, 16), Sn1-Lpc (22:5)-W6 = H2O H2O + Phosphatidylcholine (homo sapiens)
